# PTF1A (pancreas associated transcription factor 1a)

Organism: Homo sapiens
Source: CollecTRI2
Regulator class: DNA-binding transcription factor
Content: signed links from curated resources and from text mining of abstracts (ExTRI2); counts in brackets are statements of an increase or a decrease

Activated targets (20):
- NPY (neuropeptide Y): ExTRI2, GEREDB (2 up, 0 down); PMID 18721803, 18634777
- HES1 (hes family bHLH transcription factor 1): ExTRI2; PMID 22096075
- PAX2 (paired box 2): ExTRI2; PMID 18634777, 24370451
- MAFA (MAF bZIP transcription factor A): ExTRI2; PMID 31160417
- SST (somatostatin): ExTRI2, GEREDB (3 up, 0 down); PMID 16896938, 18634777
- SAT1 (spermidine/spermine N1-acetyltransferase 1): ExTRI2; PMID 7207911
- GAL (galanin and GMAP prepropeptide): ExTRI2, GEREDB; PMID 18721803, 18634777
- NPHS1 (NPHS1 adhesion molecule, nephrin): ExTRI2; PMID 19887377
- NKX6-1 (NK6 homeobox 1): ExTRI2 (2 up, 0 down); PMID 22232429, 31160417
- MIR217 (microRNA 217): ExTRI2; PMID 34919141
- DLL1 (delta like canonical Notch ligand 1): ExTRI2 (2 up, 0 down); PMID 22096075
- GATA6 (GATA binding protein 6): ExTRI2; PMID 31631582
- PNOC (prepronociceptin): ExTRI2, GEREDB; PMID 18721803
- PDX1 (pancreatic and duodenal homeobox 1): ExTRI2 (7 up, 0 down); PMID 22232429, 17803961, 17403901, 24375815, 31160417
- SLC2A2 (solute carrier family 2 member 2): ExTRI2; PMID 31160417
- ONECUT1 (one cut homeobox 1): ExTRI2; PMID 22232429
- RBPJ (recombination signal binding protein for immunoglobulin kappa J region): ExTRI2; PMID 17849436
- KIRREL2 (kirre like nephrin family adhesion molecule 2): ExTRI2; PMID 19887377, 20004188
- CPA1 (carboxypeptidase A1): ExTRI2, TFactS, GEREDB (2 up, 0 down); PMID 16896938, 24843545
- GGTA1 (glycoprotein alpha-galactosyltransferase 1 (inactive)): ExTRI2; PMID 18634777

Repressed targets (12):
- CDX2 (caudal type homeobox 2): ExTRI2; PMID 23436999
- CYP26A1 (cytochrome P450 family 26 subfamily A member 1): ExTRI2; PMID 23436999
- FOXK1 (forkhead box K1): ExTRI2; PMID 23714736
- INS (insulin): ExTRI2; PMID 21497092
- KLF5 (KLF transcription factor 5): ExTRI2; PMID 29248441
- LMX1B (LIM homeobox transcription factor 1 beta): ExTRI2; PMID 24733890
- NDRG2 (NDRG family member 2): ExTRI2; PMID 29248441
- PRDM13 (PR/SET domain 13): ExTRI2 (2 up, 2 down); PMID 23639443, 34730112, 29258872, 8090531, 25995483, 30470852
- SOX2 (SRY-box transcription factor 2): ExTRI2; PMID 25371369
- TFAP2A (transcription factor AP-2 alpha): ExTRI2; PMID 30470852
- TLX3 (T cell leukemia homeobox 3): ExTRI2 (0 up, 2 down); PMID 24370451, 24733890
- WNT3A (Wnt family member 3A): ExTRI2; PMID 23436999

Targets with no sign in the literature, given a positive sign by the database's default rules (10):
- PENK (proenkephalin): GEREDB; PMID 18721803
- PDYN (prodynorphin): GEREDB; PMID 18721803
- NR5A2 (nuclear receptor subfamily 5 group A member 2): ExTRI2; PMID 22232429
- ATOH7 (atonal bHLH transcription factor 7): NTNU Curated; PMID 21839069
- RHOV (ras homolog family member V): ExTRI2; PMID 22232429
- BMP7 (bone morphogenetic protein 7): ExTRI2; PMID 22232429
- MYC (MYC proto-oncogene, bHLH transcription factor): ExTRI2; PMID 31631582
- MNX1 (motor neuron and pancreas homeobox 1): ExTRI2; PMID 22232429
- CEL (carboxyl ester lipase): TRRUST; PMID 11023822
- P2RX1 (purinergic receptor P2X 1): ExTRI2; PMID 22232429
